Type: synthetic organic, approved drug

Targets:
ASIC3 [ASIC3] (channel blocker, non-selective; pIC50 4.0; human; sustained component; PMID 11588175)
COX-1 [PTGS1] (inhibitor, inhibition; pIC50 3.2; human; PMID 19884005)
COX-2 [PTGS2] (inhibitor, inhibition; pIC50 5.6; human; PMID 22386242)

Ligand: aspirin